# Phospho-core M3 + CDP-ribitol <=> G13093 + CMP
KEGG reaction R12294

[Equation]
Phospho-core M3 + CDP-ribitol <=> G13093 + CMP

[Compounds]
  CDP-ribitol (C00789, C14H25N3O15P2)

[Pathways]
  Mannose type O-glycan biosynthesis (map00515)
  Metabolic pathways (map01100)

[Modules]
  O-glycan biosynthesis, mannose type (core M3) (M00872)

[Enzymes]
  (EC 2.7.8.-)

[Orthologs]
  fukutin (FKTN, K19872): human FKTN

[Cross-references]
  RHEA: 36554
